Kinetic measurements of one enzymatic reaction
Escherichia coli: laccase (EC 1.10.3.2), cueO (P36649). Source: Oxidation of phenolate siderophores by the multicopper oxidase encoded by the Escherichia coli yacK gene (PMID 11466290).
  forward direction; cofactor Cu2+; recombinant; pH 5, 40 °C; concentration(Enterochelin) 1e-05 to 0.00018 M, concentration(Cu2+) 0.001 M, Km(Enterochelin) 4e-05 M, Vmax 0.0001617 mol s^-1 g^-1

Reaction: O2 + Enterochelin <-> 2 H2O + Oxidized donor (SABIO-RK)